MNXR161562: Phospholipid: diacylglycerol acyltransferase (18:2(9Z,12Z)/20:5(5Z,8Z,11Z,14Z,17Z)/18:2(9Z,12Z))

Reaction: 1,2-Diacyl-sn-glycerol(18:2(9Z,12Z)/20:5(5Z,8Z,11Z,14Z,17Z)) + Phosphatidylethanolamine(22:6(4Z,7Z,10Z,13Z,16Z,19Z)/18:2(9Z,12Z)) = 1-22:6(4Z,7Z,10Z,13Z,16Z,19Z)-2-lysophosphatidylethanolamine + Triacylglycerol (18:2(9Z,12Z)/20:5(5Z,8Z,11Z,14Z,17Z)/18:2(9Z,12Z))
Not balanced or not checked.
Compounds:
- 1,2-Diacyl-sn-glycerol(18:2(9Z,12Z)/20:5(5Z,8Z,11Z,14Z,17Z)) (MNXM1091559; biggM:12dgr182n6205n3)
- Phosphatidylethanolamine(22:6(4Z,7Z,10Z,13Z,16Z,19Z)/18:2(9Z,12Z)) (MNXM1093916; biggM:pe226n3182n6)
- 1-22:6(4Z,7Z,10Z,13Z,16Z,19Z)-2-lysophosphatidylethanolamine (MNXM1091658; biggM:1agpe226)
- Triacylglycerol (18:2(9Z,12Z)/20:5(5Z,8Z,11Z,14Z,17Z)/18:2(9Z,12Z)) (MNXM1094223; biggM:tag182n6205n3182n6)

The same reaction in each source database:
- BiGG PLDAGAT_LNA_EPA_LNA_PE_16_c (Phospholipid: diacylglycerol acyltransferase (18:2(9Z,12Z)/20:5(5Z,8Z,11Z,14Z,17Z)/18:2(9Z,12Z))): 1-22:6(4Z,7Z,10Z,13Z,16Z,19Z)-2-lysophosphatidylethanolamine + Triacylglycerol (18:2(9Z,12Z)/20:5(5Z,8Z,11Z,14Z,17Z)/18:2(9Z,12Z)) = 1,2-Diacyl-sn-glycerol(18:2(9Z,12Z)/20:5(5Z,8Z,11Z,14Z,17Z)) + Phosphatidylethanolamine(22:6(4Z,7Z,10Z,13Z,16Z,19Z)/18:2(9Z,12Z))
